Serpina1b (MGI:MGI:891970)
GO-CAM causal activity model. Organism: Mus musculus.

Annotated activities:
- Serpina1b acts causally upstream of or within response to peptide hormone [direct assay: PMID 15795238]
- Serpina1b acts causally upstream of or within in utero embryonic development [mutant phenotype: PMID 15516792]
- Serpina1b acts causally upstream of or within protein N-linked glycosylation [direct assay: PMID 11961105]
- Serpina1b acts causally upstream of or within response to cytokine (occurs in bone marrow) [direct assay: PMID 15795238]
- Serpina1b has protein binding [physical interaction: PMID 11961105]
- Serpina1b has serine-type endopeptidase inhibitor activity [mutant phenotype: PMID 15516792]
Other statements:
- Serpina1b (located in extracellular region) [direct assay: PMID 11961105]